Arachidonate 5-lipoxygenase-activating protein (gene ALOX5AP, UniProt Q148F2, BMDBP02546)

Organism: Bos taurus
Type: enzyme
General function: Involved in arachidonic acid binding
Specific function: Required for leukotriene biosynthesis by ALOX5 (5-lipoxygenase). Anchors ALOX5 to the membrane. Binds arachidonic acid, and could play an essential role in the transfer of arachidonic acid to ALOX5. Binds to MK-886, a compound that blocks the biosynthesis of leukotrienes (By similarity).

Associated metabolites:
Arachidonic acid